Relations of Homo sapiens AKR1E2 in HumanCyc, through Pathway Commons
The pairs below are inferred automatically from reactions and complexes. Any citations are for those, not for the pair itself.

AKR1E2 controls consumption of 1,5-anhydro-D-glucitol.
AKR1E2 controls production of 1,5-anhydro-D-fructose.